Clock (MGI:MGI:99698)
Organism: Mus musculus
Type: Gene Ontology causal activity model

Annotated activities:
- Clock has DNA-binding transcription factor activity [direct assay: PMID 12024206]
- Clock acts causally upstream of or within regulation of DNA-templated transcription [direct assay: PMID 12024206]
- Clock acts causally upstream of or within positive regulation of transcription by RNA polymerase II [sequence orthology: GO_REF:0000008]
- Clock acts causally upstream of or within circadian rhythm [mutant phenotype: PMID 12024206]
- Clock acts causally upstream of or within positive regulation of transcription by RNA polymerase II (input Per1) [genetic interaction: PMID 16606840]
- Clock has protein binding; input Crebbp [physical interaction: PMID 16606840]
- Clock has transcription factor binding [sequence alignment: PMID 11707566]
Other statements:
- Clock (located in cytoplasm) [direct assay: PMID 12897057]
- Clock (located in nucleus) [direct assay: PMID 12897057]
- Clock (part of transcription regulator complex) [sequence orthology: GO_REF:0000008]